1,4-dihydroxy-6-naphthoate biosynthesis I

Source: MetaCyc pathway diagram

Processes:
1. chorismate => 3-[(1-carboxyvinyl)oxy]benzoate + H2O
   catalysed by: MqnA; Cj1285c; Acel_0261
2. 3-[(1-carboxyvinyl)oxy]benzoate + SAM + H2O => met + H+ + 6-amino-6-deoxyfutalosine + hydrogencarbonate
   catalysed by: MqnE
3. H2O + H+ + 6-amino-6-deoxyfutalosine => futalosine + ammonium
   catalysed by: MqnX (needs or is activated by AMP)
4. futalosine + H2O => dehypoxanthine futalosine + hypoxanthine
   catalysed by: MqnB
5. SAM + dehypoxanthine futalosine => met + H+ + 5'-deoxyadenosine + cyclic dehypoxanthine futalosine
   catalysed by: MqnC
6. cyclic dehypoxanthine futalosine => an unknown compound + 1,4-dihydroxy-6-naphthoate
   catalysed by: MqnD

Identifier: PWY-7374
